Protein pupylation in Corynebacterium diphtheriae (strain ATCC 700971 / NCTC 13129 / Biotype gravis)

Class: Protein modification

Member: Pup--protein ligase, gene pafA (DIP1245), UniProt Q6NH95, EC 6.3.1.19
  ATP + [prokaryotic ubiquitin-like protein]-L-glutamate + [protein]-L-lysine = ADP + phosphate + N(6)-([prokaryotic ubiquitin-like protein]-gamma-L-glutamyl)-[protein]-L-lysine.
  Function: Catalyzes the covalent attachment of the prokaryotic ubiquitin-like protein modifier Pup to the proteasomal substrate proteins, thereby targeting them for proteasomal degradation. This tagging system is termed pupylation. The ligation reaction involves the side-chain carboxylate of the C-terminal glutamate of Pup and the side-chain amino group of a substrate lysine.
  Evidence for the pathway: by sequence model
